Fibroblast: FN1 transcriptional regulation
Organism: Homo sapiens
SIGNOR pathway: SIGNOR-FibroFN1TR

In muscle regeneration, one fundamental function of fibroblasts and macrophages is the deposition of fibrillar ECM, such as collagen and fibronectin (FN1), and basement membrane constituents that are important for cell movement. FN1 transcription is guided by Snail1, p65NF-κB and PARP1, which interact to activate the expression of fibronectin and other ECM genes.

Causal relations, from stimulus to outcome:
1. SNAI1 (Zinc finger protein SNAI1) is a component of SNAIL/RELA/PARP1 (complex).
  Evidence (PMID 22223884; Homo sapiens, fibroblast, mesenchymal cell): Therefore, we conclude that the endogenous proteins PARP1, p65NF-κB and Snail1 form a ternary complex in the nuclei of cells that are actively expressing fibronectin
2. PARP1 (Poly [ADP-ribose] polymerase 1) is a component of SNAIL/RELA/PARP1 (complex).
  Evidence (PMID 22223884; Homo sapiens): Therefore, we conclude that the endogenous proteins PARP1, p65NF-κB and Snail1 form a ternary complex in the nuclei of cells that are actively expressing fibronectin
3. RELA (Transcription factor p65) is a component of SNAIL/RELA/PARP1 (complex).
  Evidence (PMID 22223884; Homo sapiens, fibroblast, mesenchymal cell): Therefore, we conclude that the endogenous proteins PARP1, p65NF-κB and Snail1 form a ternary complex in the nuclei of cells that are actively expressing fibronectin
4. SNAIL/RELA/PARP1 (complex: SNAI1, PARP1, RELA) increases the expression of FN1 by transcriptional regulation (indirect).
  Evidence (PMID 22223884; Homo sapiens, fibroblast, mesenchymal cell): Taken together, our results indicate that Snail1, p65NF-κB and PARP1 interact to activate the expression of fibronectin and other ECM genes involved in cell movement. This mechanism is functional not only in epithelial cells undergoing EMT but also in fibroblasts.

Genes: FN1, PARP1, RELA, SNAI1